SHMT1 (serine hydroxymethyltransferase 1 (soluble))
Signalling relations curated in SPIKE. Organism: Homo sapiens.

- Upstream: MYC activates (+) SHMT1 by transcription regulation. MYC putative target genes [Zeller 2006, PMID 17093053]
- Interacts with: CSNK2B (IP) [PMID 16713569]; PIM1 (IP) [PMID 16169070]; KPNA6 (IP) [PMID 16713569]; KPNA5 (IP) [PMID 16713569]; PRSS23 (IP) [PMID 16169070]; DLEU1 (IP) [PMID 16169070]